Pathway figure: JAK-STAT (Janus kinase/signal transducers and activators of transcription) pathway
Paper: Transcriptional landscapes at the intersection of neuronal apoptosis and substance P-induced survival: exploring pathways and drug targets. S Paparone, et al. Cell Death Discov. 2016;2:16050. PMC4979452, Figure 5
Possible Homo sapiens genes, matched automatically to the figure's text: TGFA, EGF, IFNG, EGFR, ERBB2, CCR5, OSM, NMI, FANCE, STAT6, STAT3, STAT1, AGTR2, CS, IL2, SRF, IL12RB2

Caption: JAK-STAT (Janus kinase/signal transducers and activators of transcription) pathway. The JAK-STAT system consists of three main components: (1) a membrane receptor, (2) JAK and (3) the signal transducer and activator of transcription (STAT). It is activated by different signals, including interferon, interleukin, growth factors and other chemical messengers that activate the kinase function of JAK, which autophosphorylates itself. The STAT proteins then bind the phosphorylated receptor, where they are phosphorylated by JAK. The phosphorylated STAT proteins bind to another phosphorylated STAT protein (dimerizes) and translocate into the nucleus where promote transcription of genes responsive to STAT. The pathway is negatively regulated at multiple levels. Pathway objects and links are described separately in .
